grinab (ZFIN:ZDB-GENE-040426-1367)
Organism: Danio rerio
Type: Gene Ontology causal activity model

Annotated activities:
- grinab acts causally upstream of or within negative regulation of neuron apoptotic process [PMID 22240901]
- grinab acts causally upstream of or within negative regulation of apoptotic process [PMID 22240901]